MNXR135999: dTDP-4-amino-4,6-dideoxy-D-glucose acetyltransferase

Reaction: acetyl-CoA + dTDP-4-amino-4,6-dideoxy-alpha-D-glucose = dTDP-4-acetamido-4,6-dideoxy-alpha-D-galactose + H(+) + CoA
Mass and charge balanced.

The same reaction in each source database:
- ModelSEED rxn09289 (dTDP-4-amino-4,6-dideoxy-D-glucose acetyltransferase; TDPADGAT): Acetyl-CoA + dTDP-4-amino-4,6-dideoxy-D-glucose = CoA + H+ + dTDP-4-acetamido-4,6-dideoxy-D-galactose
